RNAi‐mediated regulation of gene expression
Cancer biology functional genomics: From small RNAs to big dreams. Soumya Sundara Rajan, et al. Mol Carcinog. 2020 Dec;59(12):1343-1361. PMC7702050, F2

RNAi‐mediated regulation of gene expression. (A) Simplified schematic of miRNA biogenesis and their subsequent effect on gene expression. In brief, the ribonuclease III enzyme DROSHA, together with the DGCR8–microprocessor complex subunit, processes the pol II transcribed primary miRNA transcripts to release the precursor miRNA (pre‐miRNA). The translocation of the pre‐miRNA to the cytoplasm requires the RAN–GTP binding protein (Ran‐GTP)‐dependent export protein Exportin 5 (XPO5). In the cytoplasm, a second ribonuclease III enzyme, DICER further processes the pre‐miRNA and together with TRBP (TARBP2 subunit of RISC loading complex) facilitates the loading of the mature miRNA guide stranded into the RNA‐induced silencing complex or RISC, with a member of the argonaute (AGO) family of proteins at its core. The miRNA‐RISC binds one or more complementary mRNA sequences, predominantly in the 3ʹUTR of mRNAs with a tolerance of some nucleotide mismatches, altering mRNA stability and/or the efficiency of translation. (B) An outline of the principal methods used to deliver RNAi reagents (shRNAs or synthetic siRNAs) into cells. The delivery of shRNAs typically involves the cloning of the sequences corresponding to both strands of the duplex siRNA linked through a region that will form a stem‐loop into a viral vector system (usually lentiviral‐based) that will facilitate the expression of the shRNA in a mammalian cell. The delivery of chemically synthesized duplex RNA molecules, synthetic siRNAs, typically involves using a lipid‐based reagent that facilitates uptake into the cytoplasm. (C) A simplified schematic of shRNA and siRNA‐mediated targeting of a transcript for degradation via the RNAi pathway. Following the delivery or generation of the duplex RNA, the guide strand loads into RISC with argonaute RISC catalytic component 2 (AGO2) at its core. The RNA‐loaded AGO2‐RISC can interact with all regions of an mRNA, and through perfect or near‐perfect base‐pairing catalyzes the cleavage of the mRNA, resulting in transcript degradation. 3ʹUTR, 3ʹ untranslated region; miRNA, microRNA; mRNA, messenger RNA; RNAi, RNA interference; shRNA, short hairpin RNA; siRNA, small interfering RNA

Automatic matches of the figure's words to Homo sapiens gene names (unchecked): DGCR8, DROSHA, XPO5, RAN, AGO2, SI
Automatic matches of the figure's words to Mus musculus gene names (unchecked): Dgcr8, Drosha, Xpo5, Ran, Ago2
